Organism: Campylobacter fetus subsp. fetus (strain 82-40)

Member: Acyl carrier protein, gene acpP (CFF8240_1362), UniProt A0RQM2
  Location: Cytoplasm
  Function: Carrier of the growing fatty acid chain in fatty acid biosynthesis.
  Evidence for the pathway: by sequence model
Member: Beta-ketoacyl-[acyl-carrier-protein] synthase III, gene fabH (CFF8240_0237), UniProt A0RMK8, EC 2.3.1.180
  malonyl-[ACP] + acetyl-CoA + H(+) = 3-oxobutanoyl-[ACP] + CO2 + CoA [RHEA:12080]
  Location: Cytoplasm
  Evidence for the pathway: by sequence model

Pathway: fatty acid biosynthesis (lipid metabolism) in Campylobacter fetus subsp. fetus (strain 82-40).
